Reaction: NADH + 3-oxopentanoyl-CoA + H(+) = (3S)-3-hydroxypentanoyl-CoA + NAD(+)
Mass and charge balanced.
Compounds:
- NADH (MNXM10; chebi:57945), C21H27N7O14P2, charge -2, SMILES NC(=O)C1=CN([C@@H]2O[C@H](COP(=O)([O-])OP(=O)([O-])OC[C@H]3O[C@@H](N4C=NC5=C4N=CN=C5N)[C@H](O)[C@@H]3O)[C@@H](O)[C@H]2O)C=CC1
- 3-oxopentanoyl-CoA (MNXM1101900; metacycM:CPD-13534), C26H38N7O18P3S, charge -4, SMILES CCC(=O)CC(=O)SCCNC(=O)CCNC(=O)[C@H](O)C(C)(C)COP(=O)([O-])OP(=O)([O-])OC[C@H]1O[C@@H](N2C=NC3=C2N=CN=C3N)[C@H](O)[C@@H]1OP(=O)([O-])[O-]
- H(+) (MNXM1; mnx:PROTON), H, charge 1, SMILES [H+]
- (3S)-3-hydroxypentanoyl-CoA (MNXM745541; chebi:138607), C26H40N7O18P3S, charge -4, SMILES CC[C@H](O)CC(=O)SCCNC(=O)CCNC(=O)[C@H](O)C(C)(C)COP(=O)([O-])OP(=O)([O-])OC[C@H]1O[C@@H](N2C=NC3=C2N=CN=C3N)[C@H](O)[C@@H]1OP(=O)([O-])[O-]
- NAD(+) (MNXM8; chebi:57540), C21H26N7O14P2, charge -1, SMILES NC(=O)C1=CC=C[N+]([C@@H]2O[C@H](COP(=O)([O-])OP(=O)([O-])OC[C@H]3O[C@@H](N4C=NC5=C4N=CN=C5N)[C@H](O)[C@@H]3O)[C@@H](O)[C@H]2O)=C1

The same reaction in each source database:
- MetaCyc: (3S)-3-hydroxypentanoyl-CoA + NAD+ => 3-oxopentanoyl-CoA + NADH + H+

Names: 3-hydroxyacyl-CoA dehydrogenase
EC numbers: 1.1.1.35 (3-hydroxyacyl-CoA dehydrogenase)
Source identifiers: MetaCyc RXN-21771
MetaNetX MNXR193401
